Reaction catalysed:
- orcinol + NADH + O2 + H(+) = 2,3,5-trihydroxytoluene + NAD(+) + H2O
Rhea reactions: orcinol + NADH + O2 + H(+) = 2,3,5-trihydroxytoluene + NAD(+) + H2O (RHEA:19601)

This is EC 1.14.13.6, orcinol 2-monooxygenase.
Other names: orcinol hydroxylase
Class: Oxidoreductases (EC 1.-.-.-) > Acting on paired donors, with incorporation or reduction of molecular oxygen. The oxygen incorporated need not be derived from O2 (EC 1.14.-.-) > With NADH or NADPH as one donor, and incorporation of one atom of oxygen (EC 1.14.13.-)
